DUMP biosynthesis in Paraburkholderia phymatum (strain DSM 17167 / CIP 108236 / LMG 21445 / STM815) (Burkholderia phymatum)

Class: Pyrimidine metabolism

Sub-pathway: dUMP from dCTP (dUTP route)
Step 1 of 2: dCTP deaminase, gene dcd (Bphy_2187), UniProt B2JEP7, EC 3.5.4.13
  dCTP + H2O + H(+) = dUTP + NH4(+) [RHEA:22680]
  Evidence for the pathway: by sequence model
Step 2 of 2: Deoxyuridine 5'-triphosphate nucleotidohydrolase, gene dut (Bphy_0570), UniProt B2JDY5, EC 3.6.1.23
  dUTP + H2O = dUMP + diphosphate + H(+) [RHEA:10248]
  Cofactors: Mg(2+)
  Evidence for the pathway: by sequence model
